Possible Mus musculus genes, matched automatically to the figure's text: ba, da, Gsk3b

Caption: Dopamine receptors and signaling pathways in neuroimmune network. Simplified schematic representation of DA acting via DRD1‐ and DRD2‐like receptors by G protein‐dependent, by stimulatory (Gαs) or inhibitory Gαi/o subunits, or by G protein‐independent β‐arrestin‐2 (βArr2)‐dependent pathway (for details, see the text). DA binding to DRD1‐like receptor subtypes can elicit two transduction pathways, of which one is coupled to Gαs/olf, driving adenylyl cyclase increasing cyclic adenosine monophosphate (cAMP) activity. In addition to DRD1 effects on cAMP‐regulated signaling, DRD1Rs couple to Gαq to modulate phospholipase C (PLC) pathway, in turn activating phospholipid turnover and increasing diacylglycerol (DAG), releasing Ca2+ from internal stores, and activating protein kinase C (PKC). D2‐like receptor subtypes, coupled to Gαi/o, suppress cAMP activity, thereby producing an inhibitory effect upon DA binding. The G protein‐independent D2R signaling is represented by βArr2‐mediated signaling. The activation of the D2‐like receptors contributes to the constitution of a protein complex composed of protein phosphatase 2A (PP2A), serine/threonine kinase (Akt), and βArr2, where PP2A increases the dephosphorylation and inactivation of Akt, leading to the modulation of glycogen synthase kinase‐3 (GSK‐3) activation
Paper: “Reframing” dopamine signaling at the intersection of glial networks in the aged Parkinsonian brain as innate Nrf2/Wnt driver: Therapeutical implications. Bianca Marchetti, et al. Aging Cell. 2022 Apr;21(4):e13575. PMC9009237, F2
Pathway figure: “Reframing” dopamine signaling at the intersection of glial networks in the aged Parkinsonian brain as innate Nrf2/Wnt driver: Therapeutical implications
